# baicalin
Type: natural product

Targets:
1. cyclic GMP-AMP synthase [CGAS] (inhibitor, inhibition; pIC50 5.4; human; PMID 37666112)
2. cyclic GMP-AMP synthase [Cgas] (inhibitor, inhibition; pIC50 5.0; mouse; PMID 37666112)